# STAMBP
Organism: Homo sapiens

Complexes listed under this subunit:
1. STAM2, STAMBP [PDB; PDB:5ixf]
2. STAMBP x7 [PDB; PDB:9le4, PDB:3rzu]
3. STAMBP x2, CHMP3 x2 [PDB, hu.MAP2; PDB:2xze]
4. RNF11-SMURF2-STAMBP complex: STAMBP, SMURF2, RNF11 [CORUM, Compleat; PMID 14755250]
5. HT_DM_Cluster42: PFDN6, PFDN1, STAMBP, VBP1, AFMID, PFDN5, PFDN4, PFDN2 [Compleat; PMID 22036573]